MNXR132382: non-specific serine/threonine protein kinase

Reaction: Arg-Ile-Arg-Thr-Gln-Ser-Phe-Ser-Leu-Gln-Glu-Arg-Gln-Leu-Arg-Gly (MNXM167084) + ATP (MNXM3) = Arg-Ile-Arg-Thr-Gln-Ser-phosphate-Phe-Ser-Leu-Gln-Glu-Arg-Gln-Leu-Arg-Gly (MNXM167085) + ADP (MNXM40333)
Not balanced or not checked.
Compounds:
- Arg-Ile-Arg-Thr-Gln-Ser-Phe-Ser-Leu-Gln-Glu-Arg-Gln-Leu-Arg-Gly (MNXM167084; sabiorkM:29504)
- ATP (MNXM3; chebi:30616), C10H12N5O13P3, charge -4, SMILES NC1=NC=NC2=C1N=CN2[C@@H]1O[C@H](COP(=O)([O-])OP(=O)([O-])OP(=O)([O-])[O-])[C@@H](O)[C@H]1O
- Arg-Ile-Arg-Thr-Gln-Ser-phosphate-Phe-Ser-Leu-Gln-Glu-Arg-Gln-Leu-Arg-Gly (MNXM167085; sabiorkM:29503)
- ADP (MNXM40333; chebi:456216), C10H12N5O10P2, charge -3, SMILES NC1=NC=NC2=C1N=CN2[C@@H]1O[C@H](COP(=O)([O-])OP(=O)([O-])[O-])[C@@H](O)[C@H]1O
EC numbers: 2.7.11.1 (non-specific serine/threonine protein kinase)

The same reaction in each source database:
- SABIO-RK 13840: ATP + Arg-Ile-Arg-Thr-Gln-Ser-Phe-Ser-Leu-Gln-Glu-Arg-Gln-Leu-Arg-Gly = ADP + Arg-Ile-Arg-Thr-Gln-Ser-phosphate-Phe-Ser-Leu-Gln-Glu-Arg-Gln-Leu-Arg-Gly
